Organism: Thermoanaerobacter sp. (strain X514)

Sub-pathway: protein N(6)-(lipoyl)lysine from octanoyl-[acyl-carrier-protein]
Step 1 of 2: Octanoyltransferase, gene lipB (Teth514_2037), UniProt B0K3J8, EC 2.3.1.181
  octanoyl-[ACP] + L-lysyl-[protein] = N(6)-octanoyl-L-lysyl-[protein] + holo-[ACP] + H(+) [RHEA:17665]
  Location: Cytoplasm
  Evidence for the pathway: by sequence model

Pathway: protein lipoylation via endogenous pathway (protein modification) in Thermoanaerobacter sp. (strain X514).
